Automatic matches of the figure's words to Homo sapiens gene names (unchecked): BAIAP2, SORBS1, ITPR3, SOS1, ABI1, CAV1, FLNA, PPP1R12A, HSP90AA1, MAPK1, RPS6KA3, ERBB2, IQGAP1, PRKCD, MAPK14, MAPT, RPS6KA4, IRS1, PXN, IRS2, ZYX, PAK4

Caption: Phosphoproteomic analysis of SK-ChA-1 cells after ZPCL-PDT. The data (n = 4 per group) were analyzed with the Phosphopath plugin in Cytoscape []. Increased and decreased phosphorylation of proteins in the PDT-treated groups versus the control group are indicated in red and green, respectively. Straight lines and arrows indicate protein interactions (derived from the Biogrid database []) and kinase-substrate interactions (imported from PhosphoSitePlus []), respectively. Wikipathways was used for pathway analysis [], where the dataset was queried against this database to identify pathways. For this figure, EGF, VEGF, insulin, FAK, and MAPK signaling pathways were selected
Paper: Multi-OMIC profiling of survival and metabolic signaling networks in cells subjected to photodynamic therapy. Ruud Weijer, et al. Cell Mol Life Sci. 2017;74(6):1133-1151. PMC5309296, F5
Pathway figure: Phosphoproteomic analysis of SK-ChA-1 cells after ZPCL-PDT
